RHEA:74531: tetraether lipid synthase

Enzyme classification: EC 1.21.98.5, tetraether lipid synthase
Equation: archaetidylglycerol + AH2 + 2 S-adenosyl-L-methionine = macrocyclic archaetidylglycerol + 2 5'-deoxyadenosine + 2 L-methionine + A + 2 H(+)
Left side:
- archaetidylglycerol [2,3-di-O-phytanyl-sn-glycero-1-phospho-3'-sn-glycerol(1−)]: CHEBI:193565; formula C46H94O8P, charge -1; SMILES CC(C)CCC[C@@H](C)CCC[C@@H](C)CCC[C@@H](C)CCOC[C@@H](COP(=O)([O-])OC[C@H](O)CO)OCC[C@H](C)CCC[C@H](C)CCC[C@H](C)CCCC(C)C
- AH2 [hydrogen donor]: CHEBI:17499; formula H2R, charge 0; SMILES [H]*[H]
- 2 x S-adenosyl-L-methionine [S-adenosyl-L-methionine zwitterion]: CHEBI:59789; formula C15H23N6O5S, charge 1; SMILES C[S+](CC[C@H]([NH3+])C(=O)[O-])C[C@H]1O[C@@H](n2cnc3c(N)ncnc32)[C@H](O)[C@@H]1O
Right side:
- macrocyclic archaetidylglycerol: CHEBI:193566; formula C46H92O8P, charge -1; SMILES CC1CCC[C@@H](C)CCC[C@@H](C)CCC[C@@H](C)CCOC[C@@H](COP(=O)([O-])OC[C@H](O)CO)OCC[C@H](C)CCC[C@H](C)CCC[C@H](C)CCCC(C)CC1
- A [hydrogen acceptor]: CHEBI:13193; formula R, charge 0; SMILES *
- 2 x 5'-deoxyadenosine: CHEBI:17319; formula C10H13N5O3, charge 0; SMILES C[C@H]1O[C@@H](n2cnc3c(N)ncnc32)[C@H](O)[C@@H]1O
- 2 x L-methionine [L-methionine zwitterion]: CHEBI:57844; formula C5H11NO2S, charge 0; SMILES CSCC[C@H]([NH3+])C(=O)[O-]
- 2 x H(+) [hydron]: CHEBI:15378; formula H, charge 1; SMILES [H+]
Reaction SMILES (left to right): CC(C)CCC[C@@H](C)CCC[C@@H](C)CCC[C@@H](C)CCOC[C@@H](COP(=O)([O-])OC[C@H](O)CO)OCC[C@H](C)CCC[C@H](C)CCC[C@H](C)CCCC(C)C.[H]*[H].C[S+](CC[C@H]([NH3+])C(=O)[O-])C[C@H]1O[C@@H](N2C=NC3=C2N=CN=C3N)[C@H](O)[C@@H]1O.C[S+](CC[C@H]([NH3+])C(=O)[O-])C[C@H]1O[C@@H](N2C=NC3=C2N=CN=C3N)[C@H](O)[C@@H]1O>>CC1CCC[C@@H](C)CCC[C@@H](C)CCC[C@@H](C)CCOC[C@@H](COP(=O)([O-])OC[C@H](O)CO)OCC[C@H](C)CCC[C@H](C)CCC[C@H](C)CCCC(C)CC1.C[C@H]1O[C@@H](N2C=NC3=C(N)N=CN=C32)[C@H](O)[C@@H]1O.C[C@H]1O[C@@H](N2C=NC3=C(N)N=CN=C32)[C@H](O)[C@@H]1O.CSCC[C@H]([NH3+])C(=O)[O-].CSCC[C@H]([NH3+])C(=O)[O-].*.[H+].[H+]
Status: approved, chemically balanced.
Cross-references: KEGG R13131
Specific form of: a 2,3-di-O-phytanyl-sn-glycerophospholipid + AH2 + 2 S-adenosyl-L-methionine = a macrocyclic archaeaol phospholipid + 2 5'-deoxyadenosine + 2 L-methionine + A + 2 H(+) (RHEA:74687)

Literature: PMID:35882349
